acyl-lipid Delta(6)-acetylenase
Rhea reaction RHEA:46540

Enzyme classification: EC 1.14.19.38, acyl-lipid Delta(6)-acetylenase
Equation: (6Z,9Z,12Z,15Z)-octadecatetraenoyl-containing glycerolipid + 2 Fe(II)-[cytochrome b5] + O2 + 2 H(+) = a (9Z,12Z,15Z)-octadeca-9,12,15-trien-6-ynoyl-containing glycerolipid + 2 Fe(III)-[cytochrome b5] + 2 H2O
Participants:
- (6Z,9Z,12Z,15Z)-octadecatetraenoyl-containing glycerolipid: CHEBI:90079; formula C18H27OR, charge 0; SMILES *C(=O)CCCC/C=C\C/C=C\C/C=C\C/C=C\CC
- O2 [dioxygen]: CHEBI:15379; formula O2, charge 0; SMILES O=O
- 2 x Fe(II)-[cytochrome b5]: GENERIC:10438; reactive part Fe(2+) (CHEBI:29033)
- 2 x H(+) [hydron]: CHEBI:15378; formula H, charge 1; SMILES [H+]
- a (9Z,12Z,15Z)-octadeca-9,12,15-trien-6-ynoyl-containing glycerolipid [(9Z,12Z,15Z)-octadeca-9,12,15-trien-6-ynoyl-containing glycerolipid]: CHEBI:88244; formula C18H25OR, charge 0; SMILES *C(=O)CCCCC#CC/C=C\C/C=C\C/C=C\CC
- 2 x Fe(III)-[cytochrome b5]: GENERIC:10439; reactive part Fe(3+) (CHEBI:29034)
- 2 x H2O [water]: CHEBI:15377; formula H2O, charge 0; SMILES O
Reaction SMILES (left to right): *C(=O)CCCC/C=C\C/C=C\C/C=C\C/C=C\CC.[Fe+2].[Fe+2].O=O.[H+].[H+]>>*C(=O)CCCCC#CC/C=C\C/C=C\C/C=C\CC.[Fe+3].[Fe+3].[H]O[H].[H]O[H]
Status: approved, chemically balanced.
Cross-references: MetaCyc RXN-11682

Enzymes curated in Swiss-Prot (1 proteins, 1 organisms):
- Ceratodon purpureus (Fire moss) (Dicranum purpureum): Bifunctional delta 6-fatty acyl acetylenase/desaturase (Q9LEN0; experimental; PMID:10848999)

Literature: PMID:10848999
